myo-inositol 1,2-cyclic monophosphate
Rattus norvegicus, Comparative Toxicogenomics Database, MeSH C462759

Effects on cell and tissue processes:
- myo-inositol 1,2-cyclic monophosphate analog results in increased lipid biosynthetic process, in Adipocytes (PMID 15808461)
